Malonyl-CoA biosynthesis in Lactococcus lactis subsp. cremoris (strain MG1363)

Class: Lipid metabolism

Sub-pathway: malonyl-CoA from acetyl-CoA
Step 1 of 1: Acetyl-coenzyme A carboxylase carboxyl transferase subunit beta, gene accD (llmg_1778), UniProt A2RM23, EC 2.1.3.15
  N(6)-carboxybiotinyl-L-lysyl-[protein] + acetyl-CoA = N(6)-biotinyl-L-lysyl-[protein] + malonyl-CoA [RHEA:54728]
  Cofactors: Zn(2+)
  Location: Cytoplasm
  Evidence for the pathway: by sequence model
